Organism: Yersinia enterocolitica serotype O:8 / biotype 1B (strain NCTC 13174 / 8081)

Sub-pathway: CTP from cytidine
Step 1 of 3: Uridine kinase, gene udk (YE2783), UniProt A1JTX4, EC 2.7.1.48
  uridine + ATP = UMP + ADP + H(+) [RHEA:16825]
  cytidine + ATP = CMP + ADP + H(+) [RHEA:24674]
  Location: Cytoplasm
  Evidence for the pathway: by sequence model

Pathway: CTP biosynthesis via salvage pathway (pyrimidine metabolism) in Yersinia enterocolitica serotype O:8 / biotype 1B (strain NCTC 13174 / 8081).
